MPIG6B: pathway-derived functional interactions
Reactome functional interaction network. Organism: Homo sapiens.

MPIG6B inhibits (-) [inhibition] CLEC1B, FCER1G, FYN, GP6, LYN, PDPN, SYK.
MPIG6B is acted on by [expression control] SPI1.
MPIG6B is functionally linked, without direction, to [same complex, shared input] PTPN11, PTPN6.